Regulon: CmbR regulon
Species: Streptococcus mitis B6
Database: RegPrecise 3
Biological process: Cysteine metabolism
Effector: O-acetyl-L-serine
Regulator family: LysR
Regulator locus tag: smi_0930
Regulog: CmbR - Streptococcaceae
Regulator type: Transcription factor
Regulation mode: repressor (activator)
Size: 10 genes in 6 operons
Method: comparative genomics reconstruction; positions are relative to the first gene's start codon

Regulated operons:
- cysK. Site: GATATAAAAAAATCCTATCAC at -98 (score 5.3). Genes: cysK (smi_2060): Cysteine synthase (EC 2.5.1.47).
- str1582-str1581-str1580-str1579. Sites: ATGATAAAAAATCCTTATAAC at -102 (score 5.5); GCAATAAAAAATAGATATTAT at -80 (score 4.4). Genes: str1582 (smi_1436): Predicted polar amino acid ABC transporter, permease protein 1; str1581 (smi_1437): Predicted polar amino acid ABC transporter, permease protein 2; str1580 (smi_1438): Predicted polar amino acid ABC transporter, ATP-binding protein; str1579 (smi_1439): Predicted polar amino acid ABC transporter, substrate-binding protein.
- tcyB-tcyC. Sites: GAGATAGTTTTTACTTATCTC at -164 (score 4.7); TTGATAGATAAAATATATAGC at -142 (score 5). Genes: tcyB (smi_1382): Cystine ABC transporter, permease protein; tcyC (smi_1381): Cystine ABC transporter, ATP-binding protein.
- gshT. Site: ATGATTAAGTTTTTTTATCAC at -101 (score 5.1). Genes: gshT (smi_1579): Predicted glutathione ABC transporter, substrate-binding protein.
- gshT. Site: GCCATAAAGAAAACCTATCAC at -99 (score 5.1). Genes: gshT (smi_1946): Predicted glutathione ABC transporter, substrate-binding protein.
- gshT. Site: GCCATAAAGAAAACCTATCAC at -99 (score 5.1). Genes: gshT (smi_1945): Predicted glutathione ABC transporter, substrate-binding protein.
